GalNAc-(Rib-ol)-P-Glc-AATGal-PP-undecaprenol (cpd31868) in ModelSEED biochemistry

formula C82H138N3O27P3, charge -2, mass 1690.917; SMILES CC(=O)N[C@H]1[C@H](OC[C@H](O)[C@H](O)[C@H](O)COP(=O)([O-])OC[C@H]2O[C@@H](O[C@H]3[C@@H]([NH3+])[C@@H](C)O[C@@H](OP(=O)([O-])OP(=O)([O-])OC/C=C(/C)CC/C=C(/C)CC/C=C(/C)CC/C=C(/C)CC/C=C(/C)CC/C=C(/C)CC/C=C(/C)CC/C=C(/C)CC/C=C(\C)CC/C=C(\C)CCC=C(C)C)[C@@H]3NC(C)=O)[C@H](O)[C@@H](O)[C@@H]2O)O[C@H](CO)[C@H](O)[C@@H]1O; InChIKey XEPFLXAWYGDFGN-HZCRIXGLSA-L

Synonyms: N-acetyl-alpha-D-galactosaminyl-[6-O-(phosphoribitol)]-beta-D-glucosyl-(1->3)-2-acetamido-4-amino-2,4,6-trideoxy-beta-D-galactosyl-diphospho-ditrans,octacis-undecaprenol

MetaCyc CPD-19324

Formed in:
- UDP-GalNAc + (Rib-ol)-P-Glc-AATGal-PP-undecaprenol <=> UDP + H+ + GalNAc-(Rib-ol)-P-Glc-AATGal-PP-undecaprenol (rxn42190)
Consumed in:
- GalNAc-(Rib-ol)-P-Glc-AATGal-PP-undecaprenol + UDP-GalNAc <=> UDP + H+ + GalNAc-GalNAc-(Rib-ol)-P-Glc-AATGal-PP-undecaprenol (rxn48437)